Compound: 2-Hydroxyisophthalic acid
KEGG compound C14097
Also called: 2-Hydroxy-1,3-benzenedicarboxylic acid

[Properties]
- Formula: C8H6O5
- Exact mass: 182.0215
- Mol weight: 182.13

[Reactions]
- 3-Formylsalicylic acid + Oxygen + H2O <=> 2-Hydroxyisophthalic acid + Hydrogen peroxide (R06924, EC 1.2.3.-)
- 2-Hydroxyisophthalic acid <=> Salicylate + CO2 (R06925, EC 4.1.1.-)

[Pathways]
- Naphthalene degradation (map00626)
- Microbial metabolism in diverse environments (map01120)

[Cross-references]
- CAS: 606-19-9
- PubChem: 854333
- ChEBI: 19643
- NIKKAJI: J94.854C
